Regulon: ArgR regulon
Species: Colwellia psychrerythraea 34H
Database: RegPrecise 3
Biological process: Arginine biosynthesis; Arginine degradation
Effector: Arginine
Regulator family: ArgR
Regulator locus tag: CPS_0697, CPS_4515
Regulog: ArgR - Alteromonadales
Regulator type: Transcription factor
Regulation mode: repressor (activator)
Size: 14 genes in 5 operons
Method: comparative genomics reconstruction; positions are relative to the first gene's start codon

Regulated operons:
Operon gltB-gltD
  Site: ATTCAATTAATACTCAGT at -194 (score 4.3)
  gltB (CPS_4501): Glutamate synthase [NADPH] large chain (EC 1.4.1.13)
  gltD (CPS_4502): Glutamate synthase [NADPH] small chain (EC 1.4.1.13)
Operon argC-argB-argF-argG-argH-argA
  Site: ATTGAATATTTACTTAAA at -108 (score 4.7)
  argC (CPS_0460): N-acetyl-gamma-glutamyl-phosphate reductase (EC 1.2.1.38)
  argB (CPS_0461): Acetylglutamate kinase (EC 2.7.2.8)
  argF (CPS_0462): Ornithine carbamoyltransferase (EC 2.1.3.3)
  argG (CPS_0463): Argininosuccinate synthase (EC 6.3.4.5)
  argH (CPS_0464): Argininosuccinate lyase (EC 4.3.2.1) / N-acetylglutamate synthase (EC 2.3.1.1)
  argA (CPS_0465): N-acetylglutamate synthase (EC 2.3.1.1)
Operon argR
  Site: ATTGAATAAATATTCACT at -76 (score 5.4)
  argR (CPS_0697): Arginine metabolism transcriptional regulator ArgR
Operon astC-astA-astD-astE
  Sites: AATAATTAGATATTCATT at -351 (score 4.2); ATTAATTAATTACTCAAT at -298 (score 4.4)
  astC (CPS_0636): Succinylornithine transaminase (EC 2.6.1.81)
  astA (CPS_0635): Arginine N-succinyltransferase (EC 2.3.1.109)
  astD (CPS_0634): Succinylglutamic semialdehyde dehydrogenase (EC 1.2.1.71)
  astE (CPS_0633): Succinylglutamate desuccinylase (EC 3.5.1.96)
Operon argE
  Sites: TCAGCATAAGTATTTAAG at -43 (score 4.4); TTTAAGTAAATATTCAAT at -31 (score 4.7)
  argE (CPS_0459): Acetylornithine deacetylase (EC 3.5.1.16)
